GAETA_ALLOPOLYPLOID/PARENT-MIX1200_PERGENEVAR_UP
Arabidopsis thaliana, PlantGSEA

Up-regulated genes that were nonadditively expressed in allopolyploid line 1200 relative to the 1:1 parent mix--parentmix_1200_FDR_PerGeneVar (Dataset S2 PubmedID:19274085)

Background Studies in resynthesized Brassica napus allopolyploids indicate that homoeologous chromosome exchanges in advanced generations (S5:6) alter gene expression through the loss and doubling of homoeologous genes within the rearrangements. Rearrangements may also indirectly affect global gene expression if homoeologous copies of gene regulators within rearrangements have differential affects on the transcription of genes in networks. Methodology/Principal Findings We utilized Arabidopsis 70mer oligonucleotide microarrays for exploring gene expression in three resynthesized B. napus lineages at the S0:1 and S5:6 generations as well as their diploid progenitors B. rapa and B. oleracea. Differential gene expression between the progenitors and additive (midparent) expression in the allopolyploids were tested. The S5:6 lines differed in the number of genetic rearrangements, allowing us to test if the number of genes displaying nonadditive expression was related to the number of rearrangements. Estimates using per-gene and common variance ANOVA models indicated that 6¨C15% of 26,107 genes were differentially expressed between the progenitors. Individual allopolyploids showed nonadditive expression for 1.6¨C32% of all genes. Less than 0.3% of genes displayed nonadditive expression in all S0:1 lines and 0.1¨C0.2% were nonadditive among all S5:6 lines. Differentially expressed genes in the polyploids were over-represented by genes differential between the progenitors. The total number of differentially expressed genes was correlated with the number of genetic changes in S5:6 lines under the common variance model; however, there was no relationship using a per-gene variance model, and many genes showed nonadditive expression in S0:1 lines. Conclusions/Significance Few genes reproducibly demonstrated nonadditive expression among lineages, suggesting few changes resulted from a general response to polyploidization. Furthermore, our microarray analysis did not provide strong evidence that homoeologous rearrangements were a determinant of genome-wide nonadditive gene expression. In light of the inherent limitations of the Arabidopsis microarray to measure gene expression in polyploid Brassicas, further studies are warranted

Authors: Liming Lai and Xijin Ge
Collection: Literature

Genes (150):
- ABA3 (molybdenum cofactor sulfurase (LOS5) (ABA3))
- ABI1 (Protein phosphatase 2C family protein)
- ACA10 (autoinhibited Ca(2+)-ATPase 10)
- ACA3 (alpha carbonic anhydrase 3)
- ADF3 (actin depolymerizing factor 3)
- AGL54 (AGAMOUS-like 54)
- APG9 (autophagy 9 (APG9))
- ARF22 (auxin response factor 22)
- ASN2 (asparagine synthetase 2)
- AT1G03340 (uncharacterized protein)
- AT1G06420 (DNA ligase-like protein)
- AT1G15060 (alpha/beta hydrolase family protein)
- AT1G16290 (transglycosylase)
- AT1G17940 (Endosomal targeting BRO1-like domain-containing protein)
- AT1G19380 (sugar, putative (DUF1195))
- AT1G26240 (Proline-rich extensin-like family protein)
- AT1G50050 (CAP (Cysteine-rich secretory proteins, Antigen 5, and Pathogenesis-related 1 protein) superfamily protein)
- AT1G51480 (disease resistance protein (CC-NBS-LRR class) family protein)
- AT1G52540 (Protein kinase superfamily protein)
- AT1G52810 (2-oxoglutarate (2OG) and Fe(II)-dependent oxygenase superfamily protein)
- AT1G63400 (Pentatricopeptide repeat (PPR) superfamily protein)
- AT1G64890 (Major facilitator superfamily protein)
- AT1G67150 (transmembrane protein, putative (DUF247))
- AT1G67800 (Copine (Calcium-dependent phospholipid-binding protein) family)
- AT1G68650 (Uncharacterized protein family (UPF0016))
- AT1G69480 (EXS (ERD1/XPR1/SYG1) family protein)
- AT1G69990 (Leucine-rich repeat protein kinase family protein)
- AT1G70450 (Protein kinase superfamily protein)
- AT1G72190 (D-isomer specific 2-hydroxyacid dehydrogenase family protein)
- AT1G73580 (Calcium-dependent lipid-binding (CaLB domain) family protein)
- AT1G77060 (Phosphoenolpyruvate carboxylase family protein)
- AT2G01610 (Plant invertase/pectin methylesterase inhibitor superfamily protein)
- AT2G10550 (uracil-DNA glycosylase)
- AT2G14810 (uncharacterized protein)
- AT2G20360 (NAD(P)-binding Rossmann-fold superfamily protein)
- AT2G25430 (epsin N-terminal homology (ENTH) domain-containing protein / clathrin assembly protein-like protein)
- AT2G25650 (DNA-binding storekeeper protein-related transcriptional regulator)
- AT2G32130 (intracellular protein transporter, putative (DUF641))
- AT2G37480 (uncharacterized protein)
- AT2G42220 (Rhodanese/Cell cycle control phosphatase superfamily protein)
- AT2G44820 (axoneme-associated protein MST101(2) protein)
- AT2G44930 (transmembrane protein, putative (DUF247))
- AT2G47950 (myelin transcription factor-like protein)
- AT3G01060 (lysine-tRNA ligase)
- AT3G02220 (small acidic-like protein)
- AT3G07470 (transmembrane protein, putative (Protein of unknown function, DUF538))
- AT3G07580 (uncharacterized protein)
- AT3G08840 (D-alanine-D-alanine ligase family)
- AT3G08890 (hypothetical protein (Protein of unknown function, DUF538))
- AT3G12290 (Amino acid dehydrogenase family protein)
- AT3G14510 (Polyprenyl synthetase family protein)
- AT3G25590 (micronuclear linker histone polyprotein-like protein)
- AT3G30247 (ECA1 gametogenesis family protein (DUF784))
- AT3G32190 (myosin heavy chain-like protein)
- AT3G43410 (F-box/LRR protein)
- AT3G54750 (downstream neighbor of Son)
- AT3G59670 (elongation factor)
- AT3G61240 (DEA(D/H)-box RNA helicase family protein)
- AT4G14250 (structural constituent of ribosome protein)
- AT4G17660 (Protein kinase superfamily protein)
- AT4G22190 (serine/arginine repetitive matrix-like protein)
- AT4G22940 (Protein kinase superfamily protein)
- AT4G26370 (antitermination NusB domain-containing protein)
- AT4G27360 (Dynein light chain type 1 family protein)
- AT4G28150 (hypothetical protein (DUF789))
- AT4G28180 (uncharacterized protein)
- AT4G30320 (CAP (Cysteine-rich secretory proteins, Antigen 5, and Pathogenesis-related 1 protein) superfamily protein)
- AT4G31810 (ATP-dependent caseinolytic (Clp) protease/crotonase family protein)
- AT4G33700 (CBS domain protein (DUF21))
- AT4G35220 (Cyclase family protein)
- AT4G39380 (TSL-kinase interacting-like protein)
- AT5G03420 (5'-AMP-activated protein kinase-like protein)
- AT5G03610 (GDSL-like Lipase/Acylhydrolase superfamily protein)
- AT5G05480 (Peptide-N4-(N-acetyl-beta-glucosaminyl)asparagine amidase A protein)
- AT5G05990 (Mitochondrial glycoprotein family protein)
- AT5G13240 (transcription regulator)
- AT5G17120 (Cystatin/monellin superfamily protein)
- AT5G17160 (aspartic/glutamic acid-rich protein)
- AT5G17650 (glycine/proline-rich protein)
- AT5G18140 (Chaperone DnaJ-domain superfamily protein)
- AT5G19570 (uncharacterized protein)
- AT5G19960 (RNA-binding (RRM/RBD/RNP motifs) family protein)
- AT5G24350 (neuroblastoma-amplified sequence protein)
- AT5G26600 (Pyridoxal phosphate (PLP)-dependent transferases superfamily protein)
- AT5G36210 (alpha/beta-Hydrolases superfamily protein)
- AT5G38460 (ALG6, ALG8 glycosyltransferase family)
- AT5G38550 (Mannose-binding lectin superfamily protein)
- AT5G39800 (Mitochondrial ribosomal protein L27)
- AT5G40490 (RNA-binding (RRM/RBD/RNP motifs) family protein)
- AT5G41050 (Pollen Ole e 1 allergen and extensin family protein)
- AT5G41460 (transferring glycosyl group transferase (DUF604))
- AT5G41640 (hypothetical protein (DUF626))
- AT5G43140 (Peroxisomal membrane 22 kDa (Mpv17/PMP22) family protein)
- AT5G48605 (Putative membrane lipoprotein)
- AT5G57010 (calmodulin-binding family protein)
- AT5G63170 (GDSL-like Lipase/Acylhydrolase superfamily protein)
- AT5G65180 (ENTH/VHS family protein)
- AT5G67050 (alpha/beta-Hydrolases superfamily protein)
- ATH1 (homeobox protein ATH1)
- BLH4 (BEL1-like homeodomain 4)
- CYP705A19 (cytochrome P450, family 705, subfamily A, polypeptide 19)
- CYP81F3 (cytochrome P450, family 81, subfamily F, polypeptide 3)
- DIR6 (Disease resistance-responsive (dirigent-like protein) family protein)
- DME (HhH-GPD base excision DNA repair family protein)
- EDA6 (embryo sac development arrest 6)
- EXO70D3 (exocyst subunit exo70 family protein D3)
- FAS1 (chromatin assembly factor-1 (FASCIATA1) (FAS1))
- FC2 (LAMMER-type protein kinase AFC2)
- GA20OX5 (gibberellin 20-oxidase 5)
- GGR (geranylgeranyl reductase)
- GUN1 (s uncoupled 1)
- HA9 (H[+]-ATPase 9)
- HAM1
- HAT2 (Homeobox-leucine zipper protein 4 (HB-4) / HD-ZIP protein)
- HAT22 (Homeobox-leucine zipper protein family)
- HSP21 (heat shock protein 21)
- IAA5 (indole-3-acetic acid inducible 5)
- ICL (isocitrate lyase)
- IDD11 (indeterminate(ID)-domain 11)
- ISA3 (isoamylase 3)
- MBR1 (RING/U-box superfamily protein)
- MGL (methionine gamma-lyase)
- MNS3 (alpha-mannosidase 3)
- MRL1 (Pentatricopeptide repeat (PPR) superfamily protein)
- MYB115 (myb domain protein 115)
- MYB121 (myb domain protein 121)
- MYB23 (myb domain protein 23)
- MYB82 (myb domain protein 82)
- NIR1 (nitrite reductase 1)
- NOP56 (NOP56-like pre RNA processing ribonucleoprotein)
- NUP155 (nucleoporin 155)
- PEPR2 (PEP1 receptor 2)
- PTAC12 (plastid transcriptionally active 12)
- PTP1 (protein tyrosine phosphatase 1)
- PWP2 (periodic tryptophan protein 2)
- RPT5A (regulatory particle triple-A ATPase 5A)
- RR22 (response regulator 22)
- SBE2.2 (starch branching enzyme 2.2)
- SPO11-2 (sporulation 11-2)
- SRF2 (STRUBBELIG-receptor family 2)
- SYP41 (syntaxin of plants 41)
- TBL45 (TRICHOME BIREFRINGENCE-LIKE 45)
- Toc90 (Avirulence induced gene (AIG1) family protein)
- TRH1 (Potassium transporter family protein)
- UF3GT (UDP-glucose:flavonoid 3-o-glucosyltransferase)
- UGT72B3 (UDP-glucosyl transferase 72B3)
- VAG2 (vacuolar ATP synthase subunit G2)
- XBCP3 (xylem bark cysteine peptidase 3)
- XYLT (beta-1,2-xylosyltransferase)
- ZCF61 (E3 Ubiquitin ligase family protein)
